ITCH-MAVS-PCBP2 complex
Homo sapiens, CORUM

This complex terminates antiviral RIG-I signalling. PCBP2 functions as an adaptor between MAVS and AIP4. Upon viral infection, PCBP2 interacts with MAVS and recruits the E3 ligase AIP4 to the complex, to catalyze K48-linked polyubiquitination and degradation of MAVS to fine-tune antiviral response.

Synonyms: AIP4-PCBP2-MAVS complex
Functions: pattern recognition receptor signaling pathway; negative regulation of RIG-I signaling pathway; proteasome-mediated ubiquitin-dependent protein catabolic process; innate immune response; defense response to virus
Cell line: HEK 293 cells
Purification: anti tag coimmunoprecipitation
Reference: PMID 19881509

Subunits (3):
- MAVS (mitochondrial antiviral signaling protein): Mitochondrial antiviral-signaling protein
- ITCH (itchy E3 ubiquitin protein ligase): E3 ubiquitin-protein ligase Itchy homolog
- PCBP2 (poly(rC) binding protein 2): Poly(rC)-binding protein 2
